1-nitropyrene
Mammalia, Comparative Toxicogenomics Database, MeSH C032668

Interactions in context:
- XDH protein results in increased reduction of 1-nitropyrene (PMID 15932950)
